# THBD
Type: protein
Organism: Homo sapiens
Identifier: P07204
Protein name: Thrombomodulin

Curated causal relations that act on it:
1. all-trans-retinoic acid (small molecule) increases the expression of THBD (indirect).
  Evidence (PMID 22406829; Homo sapiens): In carcinomas the expression of thrombomodulin (TM) is inversely correlated with tumour progression and metastasis. The expression of TM is negatively regulated by NF-?B- and GSK3-?-dependent signalling pathways and positively regulated by retinoic acid and transcription factor Sp1 in PrEC, LNCaP and PC-3 cells, but not in DU-145 cells.
2. CBP/p300 (complex: EP300, CREBBP) increases the expression of THBD by transcriptional regulation (indirect).
  Evidence (PMID 15677570; Homo sapiens): We further show evidence suggesting that NF-κB inhibits TM expression indirectly by competition for the coactivator p300/CBP.
3. KLF2 (Krueppel-like factor 2) increases the expression of THBD by transcriptional regulation (indirect).
  Evidence (PMID 19661484; Homo sapiens): Thrombomodulin upregulation was independent of NF-kappaB signaling, a principal target of proteasome inhibitors, but was instead a direct consequence of increased expression of the Krüppel-like transcription factors, KLF2 and KLF4.
4. KLF4 (Krueppel-like factor 4) up-regulates the activity of THBD by transcriptional regulation (indirect).
  Evidence (PMID 19661484; Homo sapiens): Thrombomodulin upregulation was independent of NF-kappaB signaling, a principal target of proteasome inhibitors, but was instead a direct consequence of increased expression of the Krüppel-like transcription factors, KLF2 and KLF4.
5. PARP1 (Poly [ADP-ribose] polymerase 1) increases the expression of THBD by transcriptional regulation (indirect).
  Evidence (PMID 21489980; Homo sapiens, mesothelioma cell): Silencing of PARP1 resulted in a strong down-regulation of TM expression in Met-5A cells, while restoring TM expression in H28 cells.
6. SP1 (Transcription factor Sp1) increases the expression of THBD by transcriptional regulation (indirect).
  Evidence (PMID 22406829; Homo sapiens): In carcinomas the expression of thrombomodulin (TM) is inversely correlated with tumour progression and metastasis. The expression of TM is negatively regulated by NF-?B- and GSK3-?-dependent signalling pathways and positively regulated by retinoic acid and transcription factor Sp1 in PrEC, LNCaP and PC-3 cells, but not in DU-145 cells.
7. NFKB1 (Nuclear factor NF-kappa-B p105 subunit) represses the expression of THBD by transcriptional regulation (indirect).
  Evidence (PMID 17211835; Homo sapiens): Blocking the transcriptional activation of NF-kappaB prevented the TNFalpha-induced downregulation of TM.
8. NfKb-p65/p50 (complex: NFKB1, RELA) represses the expression of THBD by transcriptional regulation (indirect).
  Evidence (PMID 15677570; Homo sapiens): We further show evidence suggesting that NF-κB inhibits TM expression indirectly by competition for the coactivator p300/CBP.
9. PARP1 (Poly [ADP-ribose] polymerase 1) represses the expression of THBD by transcriptional regulation (indirect).
  Evidence (PMID 21489980; Homo sapiens, squamous cell carcinoma cell): Silencing of PARP1 resulted in a strong down-regulation of TM expression in Met-5A cells, while restoring TM expression in H28 cells. We propose that methylation of the TM promoter is responsible for silencing of TM expression in MM tissue, a process that is regulated by PARP1.